Pathway: heme O biosynthesis
Organism: Staphylococcus aureus (strain NCTC 8325 / PS 47)

Class: Porphyrin-containing compound metabolism

Sub-pathway: heme O from protoheme
Step 1 of 1: Protoheme IX farnesyltransferase, gene ctaB (SAOUHSC_01066), UniProt Q2G2B9, EC 2.5.1.141
  heme b + (2E,6E)-farnesyl diphosphate + H2O = Fe(II)-heme o + diphosphate [RHEA:28070]
  Location: Cell membrane; Multi-pass membrane protein
  Evidence for the pathway: by sequence model
